Possible Homo sapiens genes, matched automatically to the figure's text: TNFRSF13C, PIK3CD, TNFRSF13B, PIK3CG, PIK3R3, PIK3CB, PIK3CA, TNFSF13B, SYK, BCR, PIK3R4, PIK3R6, PIK3R5

Caption: BCR, BAFFR and TACI crosstalk. (a) Under normal conditions, BAFFR synergizes with the BCR signal to promote pro-survival and metabolic signals via the alternative NFκB pathway and by facilitating BCR-mediated activation of Syk in transitional cells. (b) In an autoimmune setting of excess serum BAFF, increased levels of BAFF 60-mers are present. These multimers specifically bind to TACI, driving aberrant activation of the classical NFκB pathway and, possibly, directly impact transitional B cell activation.
Paper: BCR and co-receptor crosstalk facilitate the positive selection of self-reactive transitional B cells. Genita Metzler, et al. Curr Opin Immunol. ;37:46-53. PMC4679457, F1
Pathway figure: BCR, BAFFR and TACI crosstalk
